MNXR183983: red chlorophyll catabolite reductase

Reaction: primary fluorescent chlorophyll catabolite(2-) (MNXM1108264) + 2 Oxidized-ferredoxins (MNXM588581) = H(+) (MNXM1) + 2 Reduced-ferredoxins (MNXM681091) + Red chlorophyll catabolite (MNXM736918)
Mass and charge balanced.
EC numbers: 1.3.7.12 (red chlorophyll catabolite reductase)

The same reaction in each source database:
- ModelSEED rxn41327: Primary fluorescent chlorophyll catabolite + 2 Oxidized-ferredoxins = H+ + Red chlorophyll catabolite + 2 Reduced-ferredoxins
